Thioacetamide (part 8 of 9)
Rattus norvegicus, Comparative Toxicogenomics Database, MeSH D013853

- [Thioacetamide results in increased positive regulation of protein localization to nucleus] which results in decreased cytoplasmic sequestering of NF-kappaB, in Cerebral Cortex, Astrocytes (PMID 34792689)
- vatalanib inhibits the reaction [S100B protein promotes the reaction [[Thioacetamide results in increased positive regulation of protein localization to nucleus] which results in decreased cytoplasmic sequestering of NF-kappaB]], in Astrocytes (PMID 34792689)
- VEGFA protein promotes the reaction [S100B protein promotes the reaction [[Thioacetamide results in increased positive regulation of protein localization to nucleus] which results in decreased cytoplasmic sequestering of NF-kappaB]], in Astrocytes (PMID 34792689)
- VEGFA protein promotes the reaction [[Thioacetamide results in increased positive regulation of protein localization to nucleus] which results in decreased cytoplasmic sequestering of NF-kappaB], in Astrocytes (PMID 34792689)
- Thioacetamide results in decreased cytoplasmic translation, in Liver (PMID 23586759)
- carvacrol inhibits the reaction [[Thioacetamide results in increased detection of oxidative stress] which results in decreased abundance of Glutathione], in Liver (PMID 34155936)
- carvacrol inhibits the reaction [[Thioacetamide results in increased detection of oxidative stress] which results in increased abundance of Malondialdehyde], in Liver (PMID 34155936)
- carvacrol inhibits the reaction [[Thioacetamide results in increased detection of oxidative stress] which results in increased abundance of Nitrogen Oxides], in Liver (PMID 34155936)
- Febuxostat inhibits the reaction [[Thioacetamide results in increased detection of oxidative stress] which results in decreased abundance of Glutathione], in Liver (PMID 39489394)
- Febuxostat inhibits the reaction [[Thioacetamide results in increased detection of oxidative stress] which results in decreased superoxide dismutase activity], in Liver (PMID 39489394)
- Febuxostat inhibits the reaction [[Thioacetamide results in increased detection of oxidative stress] which results in increased abundance of Malondialdehyde], in Liver (PMID 39489394)
- Thioacetamide results in increased detection of oxidative stress, in Liver (PMID 32840391, 34155936, 39489394)
- [Thioacetamide results in increased detection of oxidative stress] which results in decreased abundance of Glutathione, in Liver (PMID 32840391, 34155936, 39489394)
- [Thioacetamide results in increased detection of oxidative stress] which results in decreased superoxide dismutase activity, in Liver (PMID 39489394)
- [Thioacetamide results in increased detection of oxidative stress] which results in increased abundance of Malondialdehyde, in Liver (PMID 32840391, 34155936, 39489394)
- [Thioacetamide results in increased detection of oxidative stress] which results in increased abundance of Nitric Oxide, in Liver (PMID 32840391)
- [Thioacetamide results in increased detection of oxidative stress] which results in increased abundance of Nitrogen Oxides, in Liver (PMID 34155936)
- Ursodeoxycholic Acid inhibits the reaction [[Thioacetamide results in increased detection of oxidative stress] which results in decreased abundance of Glutathione], in Liver (PMID 34155936)
- Ursodeoxycholic Acid inhibits the reaction [[Thioacetamide results in increased detection of oxidative stress] which results in increased abundance of Malondialdehyde], in Liver (PMID 34155936)
- Ursodeoxycholic Acid inhibits the reaction [[Thioacetamide results in increased detection of oxidative stress] which results in increased abundance of Nitrogen Oxides], in Liver (PMID 34155936)
- vinpocetine inhibits the reaction [Thioacetamide results in increased detection of oxidative stress], in Liver (PMID 32840391)
- vinpocetine inhibits the reaction [[Thioacetamide results in increased detection of oxidative stress] which results in decreased abundance of Glutathione], in Liver (PMID 32840391)
- vinpocetine inhibits the reaction [[Thioacetamide results in increased detection of oxidative stress] which results in increased abundance of Malondialdehyde], in Liver (PMID 32840391)
- vinpocetine inhibits the reaction [[Thioacetamide results in increased detection of oxidative stress] which results in increased abundance of Nitric Oxide], in Liver (PMID 32840391)
- Thioacetamide results in increased DNA catabolic process, endonucleolytic, in Liver (PMID 24812151)
- Valproic Acid promotes the reaction [Thioacetamide results in increased DNA catabolic process, endonucleolytic], in Liver (PMID 24812151)
- Thioacetamide results in increased DNA methylation on cytosine within a CG sequence, in Liver (PMID 27914986)
- S100B protein promotes the reaction [Thioacetamide results in increased glial cell-neuron signaling], in Astrocytes, Cerebral Cortex, Neurons (PMID 34792689)
- S100B protein promotes the reaction [[Thioacetamide results in increased glial cell-neuron signaling] which results in decreased neuron projection extension], in Astrocytes, Cerebral Cortex, Neurons (PMID 34792689)
- S100B protein promotes the reaction [[Thioacetamide results in increased glial cell-neuron signaling] which results in increased positive regulation of neuron apoptotic process], in Astrocytes, Cerebral Cortex, Neurons (PMID 34792689)
- Thioacetamide results in increased glial cell-neuron signaling, in Astrocytes, Cerebral Cortex, Neurons (PMID 34792689)
- [Thioacetamide results in increased glial cell-neuron signaling] which results in decreased neuron projection extension, in Astrocytes, Cerebral Cortex, Neurons (PMID 34792689)
- [Thioacetamide results in increased glial cell-neuron signaling] which results in increased positive regulation of neuron apoptotic process, in Astrocytes, Cerebral Cortex, Neurons (PMID 34792689)
- Thioacetamide results in decreased glomerular filtration, in Liver (PMID 21076499)
- chloroquine diphosphate inhibits the reaction [[Doxorubicin co-treated with Thioacetamide] results in decreased glutathione biosynthetic process], in Liver (PMID 29133031)
- chloroquine diphosphate inhibits the reaction [Thioacetamide results in decreased glutathione biosynthetic process], in Liver (PMID 29133031)
- Curcumin inhibits the reaction [Thioacetamide results in decreased glutathione biosynthetic process], in Liver (PMID 24704557)
- [Doxorubicin co-treated with Thioacetamide] results in decreased glutathione biosynthetic process, in Liver (PMID 29133031)
- Mesalamine inhibits the reaction [Thioacetamide results in decreased glutathione biosynthetic process], in Liver (PMID 29738702)
- silybin-phytosome inhibits the reaction [Thioacetamide results in decreased glutathione biosynthetic process], in Liver (PMID 24704557)
- Thioacetamide results in decreased glutathione biosynthetic process, in Liver (PMID 24704557, 29133031, 29738702)
- Thioctic Acid inhibits the reaction [Thioacetamide results in decreased glutathione biosynthetic process], in Liver (PMID 24704557)
- [Diethylnitrosamine co-treated with Thioacetamide] results in decreased glutathione derivative biosynthetic process, in Liver (PMID 28943392)
- AM 1241 inhibits the reaction [[Thioacetamide affects glutathione metabolic process] which results in decreased abundance of Glutathione], in Liver (PMID 33503444)
- chrysin inhibits the reaction [Thioacetamide results in increased glutathione metabolic process], in Brain (PMID 30500344)
- chrysin inhibits the reaction [[Thioacetamide results in increased glutathione metabolic process] which results in decreased abundance of Glutathione], in Brain (PMID 30500344)
- Curcumin inhibits the reaction [[Thioacetamide affects glutathione metabolic process] which results in decreased abundance of Glutathione], in Liver (PMID 32718261)
- Lactulose inhibits the reaction [Thioacetamide results in increased glutathione metabolic process], in Brain (PMID 35961375)
- Lactulose inhibits the reaction [Thioacetamide results in increased glutathione metabolic process], in Liver (PMID 35961375)
- Lactulose inhibits the reaction [[Thioacetamide results in increased glutathione metabolic process] which results in decreased abundance of Glutathione], in Brain (PMID 35961375)
- Lactulose inhibits the reaction [[Thioacetamide results in increased glutathione metabolic process] which results in decreased abundance of Glutathione], in Liver (PMID 35961375)
- pomegranate fruit rind inhibits the reaction [[Thioacetamide affects glutathione metabolic process] which results in decreased abundance of Glutathione], in Liver (PMID 32718261)
- pomegranate fruit rind promotes the reaction [Curcumin inhibits the reaction [[Thioacetamide affects glutathione metabolic process] which results in decreased abundance of Glutathione]], in Liver (PMID 32718261)
- SB-332235 inhibits the reaction [Thioacetamide results in increased glutathione metabolic process], in Brain (PMID 35961375)
- SB-332235 inhibits the reaction [Thioacetamide results in increased glutathione metabolic process], in Liver (PMID 35961375)
- SB-332235 inhibits the reaction [[Thioacetamide results in increased glutathione metabolic process] which results in decreased abundance of Glutathione], in Brain (PMID 35961375)
- SB-332235 inhibits the reaction [[Thioacetamide results in increased glutathione metabolic process] which results in decreased abundance of Glutathione], in Liver (PMID 35961375)
- Silymarin inhibits the reaction [[Thioacetamide affects glutathione metabolic process] which results in decreased abundance of Glutathione], in Liver (PMID 33503444)
- Thioacetamide affects glutathione metabolic process, in Liver (PMID 24812151, 30526075, 32718261)
- [Thioacetamide affects glutathione metabolic process] which results in decreased abundance of Glutathione, in Liver (PMID 24812151, 30526075, 32718261)
- Thioacetamide results in increased glutathione metabolic process, in Brain (PMID 30500344, 35961375)
- Thioacetamide results in increased glutathione metabolic process, in Liver (PMID 35961375)
- [Thioacetamide results in increased glutathione metabolic process] which results in decreased abundance of Glutathione, in Brain (PMID 30500344, 35961375)
- [Thioacetamide results in increased glutathione metabolic process] which results in decreased abundance of Glutathione, in Liver (PMID 35961375)
- thymoquinone inhibits the reaction [[Thioacetamide affects glutathione metabolic process] which results in decreased abundance of Glutathione], in Liver (PMID 38504479)
- Verapamil inhibits the reaction [[Thioacetamide affects glutathione metabolic process] which results in decreased abundance of Glutathione], in Liver (PMID 30526075)
- Coffee inhibits the reaction [Thioacetamide results in decreased glutathione peroxidase activity], in Liver (PMID 22899499)
- Silymarin inhibits the reaction [Thioacetamide results in decreased glutathione peroxidase activity], in Liver (PMID 38504479)
- Thioacetamide results in decreased glutathione peroxidase activity, in Liver (PMID 22899499, 28181416, 30138605)
- thymoquinone inhibits the reaction [Thioacetamide results in decreased glutathione peroxidase activity], in Liver (PMID 38504479)
- Silymarin inhibits the reaction [Thioacetamide results in increased glutathione transferase activity], in Liver (PMID 38504479)
- Thioacetamide results in increased glutathione transferase activity, in Liver (PMID 38504479)
- thymoquinone inhibits the reaction [Thioacetamide results in increased glutathione transferase activity], in Liver (PMID 38504479)
- Thioacetamide results in decreased glycogen biosynthetic process, in Liver (PMID 22899499)
- Thioacetamide results in increased hepatic stellate cell activation, in Liver (PMID 24812151)
- Valproic Acid inhibits the reaction [Thioacetamide results in increased hepatic stellate cell activation], in Liver (PMID 24812151)
- Lactulose inhibits the reaction [[[Thioacetamide co-treated with Galactosamine co-treated with Lipopolysaccharides] affects histamine metabolic process] which results in increased abundance of Histamine], in Serum (PMID 36414212)
- qingdu inhibits the reaction [[[Thioacetamide co-treated with Galactosamine co-treated with Lipopolysaccharides] affects histamine metabolic process] which results in increased abundance of Histamine], in Serum (PMID 36414212)
- [Thioacetamide co-treated with Galactosamine co-treated with Lipopolysaccharides] affects histamine metabolic process, in Serum (PMID 36414212)
- [[Thioacetamide co-treated with Galactosamine co-treated with Lipopolysaccharides] affects histamine metabolic process] which results in increased abundance of Histamine, in Serum (PMID 36414212)
- mecobalamin inhibits the reaction [[Thioacetamide affects homocysteine metabolic process] which results in increased abundance of Homocysteine], in Serum (PMID 38511258)
- mecobalamin inhibits the reaction [[Thioacetamide affects homocysteine metabolic process] which results in increased abundance of Homocysteine], in Hippocampus (PMID 38511258)
- Thioacetamide affects homocysteine metabolic process, in Serum (PMID 38511258)
- Thioacetamide affects homocysteine metabolic process, in Hippocampus (PMID 38511258)
- [Thioacetamide affects homocysteine metabolic process] which results in increased abundance of Homocysteine, in Serum (PMID 38511258)
- [Thioacetamide affects homocysteine metabolic process] which results in increased abundance of Homocysteine, in Hippocampus (PMID 38511258)
- AM 1241 inhibits the reaction [Thioacetamide results in increased inflammatory response], in Liver (PMID 33503444)
- Silymarin inhibits the reaction [Thioacetamide results in increased inflammatory response], in Liver (PMID 33503444)
- Thioacetamide results in increased inflammatory response, in Liver (PMID 30526075, 33503444, 33522075)
- Verapamil inhibits the reaction [Thioacetamide results in increased inflammatory response], in Liver (PMID 30526075)
- chloroquine diphosphate inhibits the reaction [[Doxorubicin co-treated with Thioacetamide] results in increased lactate dehydrogenase activity], in Serum (PMID 29133031)
- [Doxorubicin co-treated with Thioacetamide] results in increased lactate dehydrogenase activity, in Serum (PMID 29133031)
- Febuxostat inhibits the reaction [Thioacetamide results in increased lactate dehydrogenase activity], in Serum (PMID 39489394)
- Thioacetamide results in increased lactate dehydrogenase activity, in Serum (PMID 39489394)
- Febuxostat inhibits the reaction [[Thioacetamide results in increased L-alanine:2-oxoglutarate aminotransferase activity] which results in increased activity of GPT protein], in Serum (PMID 39489394)
- Thioacetamide results in increased L-alanine:2-oxoglutarate aminotransferase activity, in Serum (PMID 39489394)
- [Thioacetamide results in increased L-alanine:2-oxoglutarate aminotransferase activity] which results in increased activity of GPT protein, in Serum (PMID 39489394)
- Berberine inhibits the reaction [Thioacetamide results in increased L-aspartate:2-oxoglutarate aminotransferase activity], in Serum (PMID 30138605)
- carvacrol inhibits the reaction [Thioacetamide results in increased L-aspartate:2-oxoglutarate aminotransferase activity], in Serum (PMID 34155936)
- chloroquine diphosphate inhibits the reaction [Thioacetamide results in increased L-aspartate:2-oxoglutarate aminotransferase activity], in Serum (PMID 29133031)
- Curcumin inhibits the reaction [Thioacetamide results in increased L-aspartate:2-oxoglutarate aminotransferase activity], in Serum (PMID 32718261)
- Febuxostat inhibits the reaction [Thioacetamide results in increased L-aspartate:2-oxoglutarate aminotransferase activity], in Serum (PMID 39489394)
- Mesalamine inhibits the reaction [Thioacetamide results in increased L-aspartate:2-oxoglutarate aminotransferase activity], in Serum (PMID 29738702)
- pomegranate fruit rind inhibits the reaction [Thioacetamide results in increased L-aspartate:2-oxoglutarate aminotransferase activity], in Serum (PMID 32718261)
- pomegranate fruit rind promotes the reaction [Curcumin inhibits the reaction [Thioacetamide results in increased L-aspartate:2-oxoglutarate aminotransferase activity]], in Serum (PMID 32718261)
- Silymarin inhibits the reaction [Thioacetamide results in increased L-aspartate:2-oxoglutarate aminotransferase activity], in Serum (PMID 38504479)
- Thioacetamide results in increased L-aspartate:2-oxoglutarate aminotransferase activity, in Serum (PMID 29133031, 29738702, 30138605)
- thymoquinone inhibits the reaction [Thioacetamide results in increased L-aspartate:2-oxoglutarate aminotransferase activity], in Serum (PMID 38504479)
- Ursodeoxycholic Acid inhibits the reaction [Thioacetamide results in increased L-aspartate:2-oxoglutarate aminotransferase activity], in Serum (PMID 34155936)
- Thioacetamide results in increased leukocyte migration involved in immune response, in Liver (PMID 30380640)
- carvacrol inhibits the reaction [Thioacetamide results in increased leukocyte migration involved in inflammatory response], in Liver (PMID 34155936)
- Febuxostat inhibits the reaction [Thioacetamide results in increased leukocyte migration involved in inflammatory response], in Liver (PMID 39489394)
- Lactulose inhibits the reaction [[Thioacetamide co-treated with Galactosamine co-treated with Lipopolysaccharides] results in increased leukocyte migration involved in inflammatory response], in Colon (PMID 36414212)
- Lactulose inhibits the reaction [[Thioacetamide co-treated with Galactosamine co-treated with Lipopolysaccharides] results in increased leukocyte migration involved in inflammatory response], in Liver (PMID 36414212)
- qingdu inhibits the reaction [[Thioacetamide co-treated with Galactosamine co-treated with Lipopolysaccharides] results in increased leukocyte migration involved in inflammatory response], in Colon (PMID 36414212)
- qingdu inhibits the reaction [[Thioacetamide co-treated with Galactosamine co-treated with Lipopolysaccharides] results in increased leukocyte migration involved in inflammatory response], in Liver (PMID 36414212)
- [Thioacetamide co-treated with Galactosamine co-treated with Lipopolysaccharides] results in increased leukocyte migration involved in inflammatory response, in Colon (PMID 36414212)
- [Thioacetamide co-treated with Galactosamine co-treated with Lipopolysaccharides] results in increased leukocyte migration involved in inflammatory response, in Liver (PMID 36414212)
- Thioacetamide results in increased leukocyte migration involved in inflammatory response, in Liver, Macrophages (PMID 26957569)
- Thioacetamide results in increased leukocyte migration involved in inflammatory response, in Liver (PMID 24812151, 34155936, 37008694)
- Ursodeoxycholic Acid inhibits the reaction [Thioacetamide results in increased leukocyte migration involved in inflammatory response], in Liver (PMID 34155936)
- Valproic Acid inhibits the reaction [Thioacetamide results in increased leukocyte migration involved in inflammatory response], in Liver (PMID 24812151)
- AM 1241 inhibits the reaction [[Thioacetamide affects lipid catabolic process] which results in increased abundance of Malondialdehyde], in Liver (PMID 33503444)
- chloroquine diphosphate inhibits the reaction [[Doxorubicin co-treated with Thioacetamide] results in increased lipid catabolic process], in Liver (PMID 29133031)
- chloroquine diphosphate inhibits the reaction [Thioacetamide results in increased lipid catabolic process], in Liver (PMID 29133031)
- Coffee inhibits the reaction [Thioacetamide results in increased lipid catabolic process], in Liver (PMID 22899499)
- [Doxorubicin co-treated with Thioacetamide] results in increased lipid catabolic process, in Liver (PMID 29133031)
- Mesalamine inhibits the reaction [Thioacetamide results in increased lipid catabolic process], in Liver (PMID 29738702)
- Silymarin inhibits the reaction [[Thioacetamide affects lipid catabolic process] which results in increased abundance of Malondialdehyde], in Liver (PMID 33503444)
- Thioacetamide affects lipid catabolic process, in Liver (PMID 30526075, 33503444)
- [Thioacetamide affects lipid catabolic process] which results in increased abundance of Malondialdehyde, in Liver (PMID 30526075, 33503444)
- Thioacetamide results in increased lipid catabolic process, in Liver (PMID 22899499, 28181416, 29133031)
- Verapamil inhibits the reaction [[Thioacetamide affects lipid catabolic process] which results in increased abundance of Malondialdehyde], in Liver (PMID 30526075)
- chrysin inhibits the reaction [Thioacetamide results in increased lipid oxidation], in Brain (PMID 30500344)
- chrysin inhibits the reaction [[Thioacetamide results in increased lipid oxidation] which results in increased abundance of Malondialdehyde], in Brain (PMID 30500344)
- Curcumin inhibits the reaction [[Thioacetamide results in increased lipid oxidation] which results in increased abundance of Malondialdehyde], in Liver (PMID 32718261)
- [Diethylnitrosamine co-treated with Thioacetamide] results in increased lipid oxidation, in Liver (PMID 28943392)
- [[Diethylnitrosamine co-treated with Thioacetamide] results in increased lipid oxidation] which results in increased abundance of Lipid Peroxides, in Liver (PMID 28943392)
- ferulic acid inhibits the reaction [Thioacetamide results in increased lipid oxidation], in Liver (PMID 32278740)
- ferulic acid inhibits the reaction [[Thioacetamide results in increased lipid oxidation] which results in increased abundance of Malondialdehyde], in Liver (PMID 32278740)
- Gallic Acid inhibits the reaction [Thioacetamide results in increased lipid oxidation], in Liver (PMID 32278740)
- Gallic Acid inhibits the reaction [[Thioacetamide results in increased lipid oxidation] which results in increased abundance of Malondialdehyde], in Liver (PMID 32278740)
- Lactulose inhibits the reaction [Thioacetamide results in increased lipid oxidation], in Brain (PMID 35961375)
- Lactulose inhibits the reaction [Thioacetamide results in increased lipid oxidation], in Liver (PMID 35961375)
- Lactulose inhibits the reaction [[Thioacetamide results in increased lipid oxidation] which results in increased abundance of Malondialdehyde], in Brain (PMID 35961375)
- Lactulose inhibits the reaction [[Thioacetamide results in increased lipid oxidation] which results in increased abundance of Malondialdehyde], in Liver (PMID 35961375)
- Plant Extracts inhibits the reaction [Thioacetamide results in increased lipid oxidation], in Liver (PMID 34436826)
- Plant Extracts inhibits the reaction [[Thioacetamide results in increased lipid oxidation] which results in increased abundance of Malondialdehyde], in Liver (PMID 34436826)
- pomegranate fruit rind inhibits the reaction [[Thioacetamide results in increased lipid oxidation] which results in increased abundance of Malondialdehyde], in Liver (PMID 32718261)
- pomegranate fruit rind promotes the reaction [Curcumin inhibits the reaction [[Thioacetamide results in increased lipid oxidation] which results in increased abundance of Malondialdehyde]], in Liver (PMID 32718261)
- SB-332235 inhibits the reaction [Thioacetamide results in increased lipid oxidation], in Brain (PMID 35961375)
- SB-332235 inhibits the reaction [Thioacetamide results in increased lipid oxidation], in Liver (PMID 35961375)
- SB-332235 inhibits the reaction [[Thioacetamide results in increased lipid oxidation] which results in increased abundance of Malondialdehyde], in Brain (PMID 35961375)
- SB-332235 inhibits the reaction [[Thioacetamide results in increased lipid oxidation] which results in increased abundance of Malondialdehyde], in Liver (PMID 35961375)
- Silymarin inhibits the reaction [Thioacetamide results in increased lipid oxidation], in Liver (PMID 32278740)
- Silymarin inhibits the reaction [[Thioacetamide results in increased lipid oxidation] which results in increased abundance of Malondialdehyde], in Liver (PMID 32278740)
- Thioacetamide results in increased lipid oxidation, in Liver (PMID 24812151, 32278740, 32718261)
- Thioacetamide results in increased lipid oxidation, in Brain (PMID 30500344, 35961375)
- [Thioacetamide results in increased lipid oxidation] which results in increased abundance of Malondialdehyde, in Brain (PMID 30500344, 35961375)
- [Thioacetamide results in increased lipid oxidation] which results in increased abundance of Malondialdehyde, in Liver (PMID 24812151, 32278740, 32718261)
- Thioacetamide affects lipopolysaccharide metabolic process, in Serum (PMID 33677747)
- [Thioacetamide affects lipopolysaccharide metabolic process] which results in increased abundance of Lipopolysaccharides, in Serum (PMID 33677747)
- Clodronic Acid inhibits the reaction [Thioacetamide results in increased macrophage proliferation], in Liver (PMID 26957569)
- Thioacetamide results in increased macrophage proliferation, in Liver (PMID 26957569)
- Lactulose inhibits the reaction [[Thioacetamide co-treated with Galactosamine co-treated with Lipopolysaccharides] results in increased mast cell degranulation], in Colon (PMID 36414212)
- qingdu inhibits the reaction [[Thioacetamide co-treated with Galactosamine co-treated with Lipopolysaccharides] results in increased mast cell degranulation], in Colon (PMID 36414212)
- [Thioacetamide co-treated with Galactosamine co-treated with Lipopolysaccharides] results in increased mast cell degranulation, in Colon (PMID 36414212)
- Cilostazol inhibits the reaction [Thioacetamide results in increased membrane lipid catabolic process], in Kidney (PMID 30295103)
- Thioacetamide results in increased membrane lipid catabolic process, in Kidney (PMID 30295103)
- [Verapamil co-treated with Cilostazol] inhibits the reaction [Thioacetamide results in increased membrane lipid catabolic process], in Kidney (PMID 30295103)
- Verapamil inhibits the reaction [Thioacetamide results in increased membrane lipid catabolic process], in Kidney (PMID 30295103)
- mecobalamin inhibits the reaction [Thioacetamide affects memory] (PMID 38511258)
- Thioacetamide affects memory (PMID 38511258)
- indole-3-carbinol inhibits the reaction [Thioacetamide results in increased mitochondrial permeability transition pore complex], in Mitochondria, Mitochondrial Membranes (PMID 37150287)
- Thioacetamide results in increased mitochondrial permeability transition pore complex, in Mitochondria, Mitochondrial Membranes (PMID 37150287)
- indole-3-carbinol inhibits the reaction [Thioacetamide results in decreased mitochondrial respiratory chain complex I], in Mitochondria, Mitochondrial Membranes (PMID 37150287)
- Thioacetamide results in decreased mitochondrial respiratory chain complex I, in Mitochondria, Mitochondrial Membranes (PMID 37150287)
- indole-3-carbinol inhibits the reaction [Thioacetamide results in decreased mitochondrial respiratory chain complex IV], in Mitochondria, Mitochondrial Membranes (PMID 37150287)
- Thioacetamide results in decreased mitochondrial respiratory chain complex IV, in Mitochondria, Mitochondrial Membranes (PMID 37150287)
- honokiol inhibits the reaction [Thioacetamide results in decreased mitochondrion organization], in Hippocampus, Mitochondria (PMID 33522075)
- Lactulose inhibits the reaction [[Thioacetamide co-treated with Galactosamine co-treated with Lipopolysaccharides] results in decreased mitochondrion organization], in Liver, Mitochondria (PMID 36414212)
- qingdu inhibits the reaction [[Thioacetamide co-treated with Galactosamine co-treated with Lipopolysaccharides] results in decreased mitochondrion organization], in Liver, Mitochondria (PMID 36414212)
